EC 1.14.99.63: beta-carotene 4-ketolase (BRENDA) (part 1 of 2)
KEGG pathways: Biosynthesis of secondary metabolites; Carotenoid biosynthesis
MetaCyc pathways: astaxanthin biosynthesis (bacteria, fungi, algae); flexixanthin biosynthesis

Kim, J.; Cheng, K.; Craft, N.; Hamberger, B.; Douglas, C. Over-expression of Arabidopsis thaliana carotenoid hydroxylases individually and in combination with a beta-carotene ketolase provides insight into in vivo functions (2010), Phytochemistry, 71, 168-178.
Organisms: Haematococcus lacustris
Function: metabolism (possible interactions between the beta-carotene ketolase bkt1 and beta-carotene hydroxylases that impact partitioning of carbon flux into different carotenoid branch pathways)
Cloning: overexpression in Arabidopsis thaliana using a double CaMV35S-bkt1 ketolase construct, individual co-expression with different Arabidopsis thaliana beta-carotene hydroxylases, i.e. AtB, CYP97A3, CYP97B3, and CYP97C1, under the control of a double CaMV35S promoter. Hydroxylase overexpression in combination with beta-carotene ketolase does not result in keto-carotenoid accumulation, but in unexpected patterns of alpha-carotene derivatives, accompanied by a reduction of alpha-carotene, instead, overview
Names used: beta-carotene ketolase; bkt1

Huang, J.C.; Wang, Y.; Sandmann, G.; Chen, F. Isolation and characterization of a carotenoid oxygenase gene from Chlorella zofingiensis (Chlorophyta) (2006), Appl. Environ. Microbiol., 71, 473-479.
Organisms: Chromochloris zofingiensis, Chromochloris zofingiensis ATCC 30412
Protein: bkt/crto (Q5U931) [Chromochloris zofingiensis, Chromochloris zofingiensis ATCC 30412]
Substrates and products: beta-carotene + 2 O2 -> canthaxanthin + 2 H2O [Chromochloris zofingiensis, Chromochloris zofingiensis ATCC 30412]; beta-carotene + O2 -> echinenone + H2O [Chromochloris zofingiensis, Chromochloris zofingiensis ATCC 30412]; zeaxanthin + O2 -> adonixanthin + H2O [Chromochloris zofingiensis, Chromochloris zofingiensis ATCC 30412]
Cloning: expressed in Escherichia coli [Chromochloris zofingiensis]
Names used: beta-carotene ketolase (ambiguous) [Chromochloris zofingiensis]; bkt [Chromochloris zofingiensis]; CrtO [Chromochloris zofingiensis]

Choi, S.K.; Harada, H.; Matsuda, S.; Misawa, N. Characterization of two beta-carotene ketolases, CrtO and CrtW, by complementation analysis in Escherichia coli (2007), Appl. Environ. Microbiol., 75, 1335-1341.
Organisms: Synechocystis sp.
Protein: crtO (Q55808)
Substrates and products: beta-carotene + 2 O2 -> canthaxanthin + 2 H2O; beta-carotene + O2 -> echinenone + H2O; zeaxanthin + O2 -> adonixanthin + H2O
Cloning: expressed in Escherichia coli
Names used: beta-carotene ketolase (ambiguous); CrtO

Mochimaru, M.; Masukawa, H.; Takaichi, S. The cyanobacterium Anabaena sp. PCC 7120 has two distinct beta-carotene ketolases: CrtO for echinenone and CrtW for ketomyxol synthesis (2005), FEBS Lett., 579, 6111-6114.
Organisms: Anabaena sp., Anabaena sp. PCC 7120
Protein: all3744 (Q8YQS5) [Anabaena sp., Anabaena sp. PCC 7120]
Substrates and products: the enzyme catalyzes the conversion of beta-carotene to echinenone [Anabaena sp., Anabaena sp. PCC 7120]
Names used: beta-carotene ketolase (ambiguous) [Anabaena sp.]; CrtO [Anabaena sp.]

Fernandez-Gonzales, B; Sandmann, G.; Vioques, A. A new type of asymmetrically acting beta-carotene ketolase is required for the synthesis of echinenone in the cyanobacterium Synechocystis sp. PCC 6803 (1997), J. Biol. Chem., 272, 9728-9733.
Organisms: Synechocystis sp.
Substrates and products: beta-carotene + NADPH + O2 -> echinenone + NADP+ + H2O
Cofactors: NADPH (other cofactors not tested)
Cloning: expressed in Escherichia coli
Names used: beta-carotene 4-monoketolase; CrtO

Schöpf, L.; Mautz, J.; Sandmann, G. Multiple ketolases involved in light regulation of canthaxanthin biosynthesis in Nostoc punctiforme PCC 73102 (2013), Planta, 237, 1279-1285.
Organisms: Nostoc punctiforme
Substrates and products: beta-carotene + acceptor + O2 -> canthaxanthin + reduced acceptor (enzymes CrtW38 and CrtW148; product: via echinenone as intermediate); zeaxanthin + acceptor + O2 -> astaxanthin + reduced acceptor (enzyme CrtW148; product: via adonixanthin as intermediate)
Cloning: expressed in Escherichia coli
Names used: CrtW; CrtW148; CrtW38

Zhou, P.; Xie, W.; Li, A.; Wang, F.; Yao, Z.; Bian, Q.; Zhu, Y.; Yu, H.; Ye, L. Alleviation of metabolic bottleneck by combinatorial engineering enhanced astaxanthin synthesis in Saccharomyces cerevisiae (2017), Enzyme Microb. Technol., 100, 28-36 .
Organisms: Haematococcus lacustris
Protein: bkt3 (E2DRF9)
Natural substrates and products: beta-carotene + 2 reduced acceptor + 2 O2 -> echinenone + 2 acceptor + 3 H2O (the enzyme is involved in the astaxanthin biosynthesis pathway); echinenone + 2 reduced acceptor + 2 O2 -> canthaxanthin + 2 acceptor + 3 H2O (the enzyme is involved in the astaxanthin biosynthesis pathway)
Function: metabolism (the enzyme is involved in the astaxanthin biosynthesis pathway)
Variants: F298Y (improvement in canthaxanthin production); H165R (improvement in canthaxanthin production); H165R/F298Y (improvement in canthaxanthin production); H165R/V264D (improvement in canthaxanthin production); H165R/V264D/F298Y (mutant enzyme with 2.4fold improved activity); V264D (improvement in canthaxanthin production); V264D/F298Y (improvement in canthaxanthin production)
Cloning: astaxanthin yield in Saccharomyces cerevisiae is enhanced by combinational metabolic engineering and protein engineering targeting at the insufficient precursor supply and the weak downstream pathway capacity. Through introducing the positive GGPP synthase mutant CrtE03M together with overexpression of tHMG1, CrtI and CrtYB (from the cDNA of Xanthophyllomyces dendrorhous), the supply of the precursor beta-carotene is increased. Efficient conversion of beta-carotene to astaxanthin is achieved through increasing beta-carotene ketolase activity via directed evolution
Names used: beta-carotene ketolase; OBKT

Wang, R.; Gu, X.; Yao, M.; Pan, C.; Liu, H.; Xiao, W.; Wang, Y.; Yuan, Y. Engineering of beta-carotene hydroxylase and ketolase for astaxanthin overproduction in Saccharomyces cerevisiae (2017), Front. Chem. Sci. Engin., 11, 89-99 .
Organisms: Brevundimonas vesicularis, Brevundimonas vesicularis DC263
Protein: crtW (Q0H2C9) [Brevundimonas vesicularis, Brevundimonas vesicularis DC263]
Cloning: astaxanthin biosynthesis pathway is constructed in Saccharomyces cerevisiae by introducing heterologous CrtZ and CrtW into an existing high beta-carotene producing strain. Both genes crtZ and crtW are codon optimized and expressed under the control of constitutive promoters. Strain SyBE_Sc118060 with CrtW from Brevundimonas vesicularis DC263 and CrtZ from Alcaligenes sp. strain PC-1 achieves the highest astaxanthin yield of 3.1 mg/g dry cell weight [Brevundimonas vesicularis]; expression in Saccharomyces cerevisiae [Brevundimonas vesicularis]
Application: synthesis (construction of an astaxanthin biosynthesis pathway in Saccharomyces cerevisiae by introducing heterologous beta-carotene hydroxylase (CrtZ) and beta-carotene ketolase (CrtW) into an existing high beta-carotene producing strain. Astaxanthin yield of 3.1 mg/g dry cell weight are achieved. After change of promoter and hrough high cell density fed-batch fermentation using a carbon source restriction strategy, the production of astaxanthin in a 5-L bioreactor reaches to 81.0 mg/l) [Brevundimonas vesicularis]
Names used: CrtW [Brevundimonas vesicularis]

Kathiresan, S.; Chandrashekar, A.; Ravishankar, G.A.; Sarada, R. Regulation of astaxanthin and its intermediates through cloning and genetic transformation of beta-carotene ketolase in Haematococcus pluvialis (2015), J. Biotechnol., 196-197, 33-41 .
Organisms: Haematococcus lacustris, Haematococcus lacustris SAG 34-1a
Protein: C7DT95 [Haematococcus lacustris, Haematococcus lacustris SAG 34-1a]
Function: physiological function (overexpression in Haematococcus lacustris. Total carotenoids and astaxanthin content in the transformed cells are 2-3fold higher, while the intermediates like echinenone and canthaxanthin are 8-10fold higher than in the control cells. The expression level of phytoene synthase, phytoene desaturase, lycopene cyclase, beta-carotene ketolase, and beta-carotene hydroxylase are higher in transformed cells) [Haematococcus lacustris]
Cloning: agrobacterium-mediated transformation of Haematococcus lacustris [Haematococcus lacustris]
Names used: bkt [Haematococcus lacustris]

Lu, Q.; Bu, Y.F.; Liu, J.Z. Metabolic engineering of Escherichia coli for producing astaxanthin as the predominant carotenoid (2017), Mar. Drugs, 15, E296 .
Organisms: Brevundimonas sp. NBRC 101024, Paracoccus sp. N81106, Paracoccus sp. PC1, Sphingomonas sp. DC18
Protein: Q4W8B8 [Brevundimonas sp. NBRC 101024]; crtW (P54972) (mutant enzyme L175W) [Paracoccus sp. N81106]; Q44261 [Paracoccus sp. PC1]; A3QQZ2 [Sphingomonas sp. DC18]
Natural substrates and products: beta-carotene + 2 reduced acceptor + 2 O2 -> echinenone + 2 acceptor + 3 H2O (beta-carotene ketolase plays an important role in astaxanthin production) [Brevundimonas sp. NBRC 101024, Paracoccus sp. N81106, Sphingomonas sp. DC18, Paracoccus sp. PC1]; echinenone + 2 reduced acceptor + 2 O2 -> canthaxanthin + 2 acceptor + 3 H2O (beta-carotene ketolase plays an important role in astaxanthin production) [Brevundimonas sp. NBRC 101024, Paracoccus sp. N81106, Sphingomonas sp. DC18, Paracoccus sp. PC1]
Substrates and products: beta-carotene + 2 reduced acceptor + 2 O2 -> echinenone + 2 acceptor + 3 H2O [Brevundimonas sp. NBRC 101024, Paracoccus sp. N81106, Sphingomonas sp. DC18, Paracoccus sp. PC1]; echinenone + 2 reduced acceptor + 2 O2 -> canthaxanthin + 2 acceptor + 3 H2O [Brevundimonas sp. NBRC 101024, Paracoccus sp. N81106, Sphingomonas sp. DC18, Paracoccus sp. PC1]
Function: metabolism (beta-carotene ketolase plays an important role in astaxanthin production) [Brevundimonas sp. NBRC 101024, Paracoccus sp. N81106, Sphingomonas sp. DC18, Paracoccus sp. PC1]
Cloning: expression in Escherichia coli [Brevundimonas sp. NBRC 101024, Paracoccus sp. N81106, Sphingomonas sp. DC18]; expression in Eschreichia coli [Paracoccus sp. PC1]
Application: synthesis (synthesis of astaxanthin. Astaxanthin is a carotenoid of significant commercial value due to its superior antioxidant potential and wide applications in the aquaculture, food, cosmetic and pharmaceutical industries. The Brevundimonas sp. SD212 crtW and Pantoea ananatis crtZ genes are the best combination for astaxanthin production. After balancing the activities of beta-carotene ketolase and hydroxylase, an Escherichia coli ASTA-1 that carries neither a plasmid nor an antibiotic marker is constructed to produce astaxanthin as the predominant carotenoid (96.6%) with a specific content of 7.4/g dry cell weight without an addition of inducer) [Brevundimonas sp. NBRC 101024]
Names used: beta-carotene ketolase [Brevundimonas sp. NBRC 101024, Paracoccus sp. N81106, Sphingomonas sp. DC18, Paracoccus sp. PC1]; CrtW [Brevundimonas sp. NBRC 101024, Paracoccus sp. N81106, Sphingomonas sp. DC18, Paracoccus sp. PC1]

Bai, C.; Berman, J.; Farre, G.; Capell, T.; Sandmann, G.; Christou, P.; Zhu, C. Reconstruction of the astaxanthin biosynthesis pathway in rice endosperm reveals a metabolic bottleneck at the level of endogenous beta-carotene hydroxylase activity (2017), Transgenic Res., 26, 13-23 .
Organisms: Chlamydomonas reinhardtii
Protein: BKT (Q4VKB4)
Substrates and products: beta-carotene + 2 O2 + 2 reduced acceptor -> canthaxanthin + 3 H2O + 2 acceptor; zeaxanthin + 2 O2 + 2 reduced acceptor -> astaxanthin + 3 H2O + 2 acceptor
Function: physiological function (in the extended carotenoid pathway, astaxanthin is derived from beta-carotene by the 3-hydroxylation and 4-ketolation of both ionone end groups. These reactions are catalyzed by beta-carotene hydroxylase and beta-carotene ketolase, respectively. The hydroxylation reaction is widespread in higher plants, but ketolation is mostly restricted to bacteria, fungi, and some unicellular green algae)
Variants: recombinant coexpression of Zea mays phytoene synthase 1 (ZmPSY1), Pantoea ananatis phytoene desaturase (PaCRTI), and a synthetic Chlamydomonas reinhardtii beta-carotene ketolase (sCrBKT) in transgenic rice plants, in grain endosperm, under the control of endosperm-specific promoters. The resulting grains predominantly accumulate the diketocarotenoids canthaxanthin, adonirubin and astaxanthin as well as low levels of monoketocarotenoids. The predominance of canthaxanthin and adonirubin indicates the presence of a hydroxylation bottleneck in the ketocarotenoid pathway. Synthetic beta-carotene ketolase gene is sufficient to produce ketocarotenoids in both the callus and endosperm when there is strong flux through the early part of the pathway, but the heterologous beta-carotene ketolase overwhelms the endogenous beta-carotene hydroxylase activity and skews the metabolic profiles strongly in favor in ketolation thus promoting the accumulation of canthaxanthin and adonirubin rather than astaxanthin. Quantitative real-time RT-PCR analysis is used to compare the expression levels of the relative endogenous beta-carotene hydroxylase gene (OsBCH) in the endosperm of all four lines. Carotenoid biosynthesis pathway in plants, overview
Cloning: recombinant coexpression of Zea mays phytoene synthase 1 (ZmPSY1), Pantoea ananatis phytoene desaturase (PaCRTI), and a synthetic Chlamydomonas reinhardtii beta-carotene ketolase (sCrBKT) in transgenic rice plants, in grain endosperm of Oryza sativa cv. EYI-105; transgenic rice endosperm expressing phytoene synthase, phytoene desaturase and beta-carotene ketolase accumulates large amounts of canthaxanthin and adonirubin, plus additional ketocarotenoids in smaller amounts, such as astaxanthin
Application: nutrition (rice endosperm can be engineered to produce nutritionally important ketocarotenoids. The limited activity of endogenous beta-carotene hydroxylases causes a bottleneck in the extended ketocarotenoid pathway that must be overcome in order to maximize flux towards target ketocarotenoid molecules)
Names used: beta-carotene ketolase; bkt; sCrBKT

Sandmann, G.; Mautz, J.; Breitenbach, J. Control of light-dependent keto carotenoid biosynthesis in Nostoc 7120 by the transcription factor NtcA (2016), Z. Naturforsch. C, 71, 303-311 .
Organisms: Nostoc sp. PCC 7120 = FACHB-418
Protein: alr3189 (Q8YSA0)
Function: physiological function (upon transfer to high light, the transcript levels of all investigated carotenogenic genes including those coding for phytoene synthase, phytoene desaturase and both ketolases are increased)
Expression: up-regulated (upon transfer to high light, the transcript levels of all investigated carotenogenic genes including those coding for phytoene synthase, phytoene desaturase and both ketolases are increased. Transcription changes proceed via binding of the transcription factor NtcA to the promoter regions of the carotenogenic genes. The binding is absolutely dependent on the presence of reductants and oxo-glutarate and inhibited by 3-(3, 4-dichlorophenyl)-1,1-dimethyl urea)
Names used: alr3189

Ye, R.W.; Stead, K.J.; Yao, H.; He, H. Mutational and functional analysis of the beta-carotene ketolase involved in the production of canthaxanthin and astaxanthin (2006), Appl. Environ. Microbiol., 72, 5829-5837 .
Organisms: Paracoccus sp. N81106
Protein: crtW (P54972)
Substrates and products: beta-carotene + 2 reduced acceptor + 2 O2 -> echinenone + 2 acceptor + 3 H2O; echinenone + 2 reduced acceptor + 2 O2 -> canthaxanthin + 2 acceptor + 3 H2O
Variants: D117A (expression of a mutant carrying D117A results in the accumulation of echinenone as the predominant carotenoid. Partial inactivation of the CrtW ketolase leads to the production of the monoketolated intermediate); F118A (Escherichia coli cells expressing the partially active mutant enzyme accumulate adonixanthin as the dominant intermediate and produce less than 30% astaxanthin. When the mutant enzyme is expressed in the host harboring the beta-carotene biosynthetic cluster, the final product, canthaxanthin, is the predominant pigment); F176A (Escherichia coli cells expressing the partially active mutant enzyme accumulate adonixanthin as the dominant intermediate and produce less than 30% astaxanthin. When the mutant enzyme is expressed in the host harboring the beta-carotene biosynthetic cluster, the final product, canthaxanthin, is the predominant pigment); H103A (strains expressing the mutation do not produce ketolated products); H106A (strains expressing the mutation do not produce ketolated products); H107A (strains expressing the mutation do not produce ketolated products); H218A (partially active mutant accumulates adonixanthin as the dominant intermediate, producing very little astaxanthin. A significant amount of echinenone is also observed when it is expressed in the host harboring only the beta-carotene biosynthetic gene cluster. Both adonixanthin and echinenone are monoketolated carotenoid products); H219A (partially active mutant accumulates adonixanthin as the dominant intermediate, producing very little astaxanthin. A significant amount of echinenone is also observed when it is expressed in the host harboring only the beta-carotene biosynthetic gene cluster. Both adonixanthin and echinenone are monoketolated carotenoid products); H219A (the enzyme is partially active in cells containing the zeaxanthin gene cluster. In cells expressing the beta-carotene gene cluster, the activity is similar to that of the wild type based on the amount of canthaxanthin produced. H219 may not play a significant role in iron coordination, but it can have an impact on substrate utilization); H221A (strains expressing the mutation do not produce ketolated products); H222A (strains expressing the mutation do not produce ketolated products); H65A (partially active mutant accumulates adonixanthin as the dominant intermediate, producing very little astaxanthin. A significant amount of echinenone is also observed when it is expressed in the host harboring only the beta-carotene biosynthetic gene cluster. Both adonixanthin and echinenone are monoketolated carotenoid products); H69A (mutant retains partial activity); L175M (mutant enzyme with improved activity); L175M (up to 78% of the total carotenoid is in the form of astaxanthin and the level of the adonixanthin intermediate is lowered to 5%); L232A (Escherichia coli cells expressing the partially active mutant enzyme accumulate adonixanthin as the dominant intermediate and produce less than 30% astaxanthin. When the mutant enzyme is expressed in the host harboring the beta-carotene biosynthetic cluster, the final product, canthaxanthin, is the predominant pigment); M99I (increase in astaxanthin production and a reduction in adonixanthin accumulation); M99I (mutant enzyme with improved activity); M99V (increase in astaxanthin production and a reduction in adonixanthin accumulation); M99V (mutant enzyme with improved activity); P116A (Escherichia coli cells expressing the partially active mutant enzyme accumulate adonixanthin as the dominant intermediate and produce less than 30% astaxanthin. When the mutant enzyme is expressed in the host harboring the beta-carotene biosynthetic cluster, the final product, canthaxanthin, is the predominant pigment); W126A (Escherichia coli cells expressing the partially active mutant enzyme accumulate adonixanthin as the dominant intermediate and produce less than 30% astaxanthin. When the mutant enzyme is expressed in the host harboring the beta-carotene biosynthetic cluster, the final product, canthaxanthin, is the predominant pigment)
Variants: W229A (Escherichia coli cells expressing the partially active mutant enzyme accumulate adonixanthin as the dominant intermediate and produce less than 30% astaxanthin. When the mutant enzyme is expressed in the host harboring the beta-carotene biosynthetic cluster, the final product, canthaxanthin, is the predominant pigment); Y134A (Escherichia coli cells expressing the partially active mutant enzyme accumulate adonixanthin as the dominant intermediate and produce less than 30% astaxanthin. When the mutant enzyme is expressed in the host harboring the beta-carotene biosynthetic cluster, the final product, canthaxanthin, is the predominant pigment)
Cloning: expression in Escherichia coli
Names used: CrtW ketolase

Ukibe, K.; Hashida, K.; Yoshida, N.; Takagi, H. Metabolic engineering of Saccharomyces cerevisiae for astaxanthin production and oxidative stress tolerance (2009), Appl. Environ. Microbiol., 75, 7205-7211 .
Organisms: Phaffia rhodozyma, Phaffia rhodozyma ATCC 24202
Substrates and products: beta-carotene + 2 reduced acceptor + 2 O2 -> echinenone + 2 acceptor + 3 H2O (the enzyme from the yeast Xanthophyllomyces dendrorhous is bifunctional and also catalyses the activity of beta-carotene 3-hydroxylase) [Phaffia rhodozyma, Phaffia rhodozyma ATCC 24202]; echinenone + 2 reduced acceptor + 2 O2 -> canthaxanthin + 2 acceptor + 3 H2O (the enzyme from the yeast Xanthophyllomyces dendrorhous is bifunctional and also catalyses the activity of beta-carotene 3-hydroxylase) [Phaffia rhodozyma, Phaffia rhodozyma ATCC 24202]
Cofactors: cytochrome P450 (cytochrome P450 protein) [Phaffia rhodozyma]
Localisation: cytosol [Phaffia rhodozyma]; endoplasmic reticulum [Phaffia rhodozyma]
Cloning: Saccharomyces cerevisiae cells expressing CrtI, CrtYB, and CrtS from Xanthophyllomyces dendrorhous accumulate beta-carotene but not astaxanthin. Coexpression of CrtR with CrtS results in astaxanthin production in Saccharomyces cerevisiae [Phaffia rhodozyma]
Names used: crtS [Phaffia rhodozyma]

Choi, S.K.; Harada, H.; Matsuda, S.; Misawa, N. Characterization of two beta-carotene ketolases, CrtO and CrtW, by complementation analysis in Escherichia coli (2007), Appl. Microbiol. Biotechnol., 75, 1335-1341 .
Organisms: Brevundimonas sp. NBRC 101024, Rhodococcus erythropolis, Rhodococcus erythropolis PR4, Synechocystis sp. PCC 6803
Protein: Q4W8B8 [Brevundimonas sp. NBRC 101024]; crtO (C1A0Z0) [Rhodococcus erythropolis, Rhodococcus erythropolis PR4]; crtO (Q55808) [Synechocystis sp. PCC 6803]
Substrates and products: adonixanthin + 2 reduced acceptor + 2 O2 -> astaxanthin + 2 acceptor + 3 H2O [Brevundimonas sp. NBRC 101024]; beta-carotene + 2 reduced acceptor + 2 O2 -> echinenone + 2 acceptor + 3 H2O [Brevundimonas sp. NBRC 101024, Synechocystis sp. PCC 6803, Rhodococcus erythropolis, Rhodococcus erythropolis PR4]; echinenone + 2 reduced acceptor + 2 O2 -> canthaxanthin + 2 acceptor + 3 H2O [Brevundimonas sp. NBRC 101024, Rhodococcus erythropolis, Rhodococcus erythropolis PR4]; CrtO-type ketolase is unable to synthesize astaxanthin from zeaxanthin [Synechocystis sp. PCC 6803, Rhodococcus erythropolis, Rhodococcus erythropolis PR4]; zeaxanthin + 2 reduced acceptor + 2 O2 -> adonixanthin + 2 acceptor + 3 H2O [Brevundimonas sp. NBRC 101024]
Cloning: expression in Escherichia coli [Brevundimonas sp. NBRC 101024, Synechocystis sp. PCC 6803, Rhodococcus erythropolis]
Names used: beta-carotene 4,4'-oxygenase [Brevundimonas sp. NBRC 101024]; CrtO [Synechocystis sp. PCC 6803, Rhodococcus erythropolis]; CrtW [Brevundimonas sp. NBRC 101024]; slr0088 [Synechocystis sp. PCC 6803]

Scaife, M.A.; Burja, A.M.; Wright, P.C. Characterization of cyanobacterial beta-carotene ketolase and hydroxylase genes in Escherichia coli, and their application for astaxanthin biosynthesis (2009), Biotechnol. Bioeng., 103, 944-955 .
Organisms: Nostoc punctiforme, Synechocystis sp. PCC 6803
Protein: crtO (Q55808) [Synechocystis sp. PCC 6803]
Function: metabolism (Synechocystis sp. PCC 6803 is unique in that it contains only a single beta-carotene ketolase protein within its genome. Improved expression of this CrtO ketolase, via application of the pBAD promoter, demonstrates that despite the common reference to CrtO ketolases as mono ketolases, efficient expression can enable enhanced diketo activity) [Synechocystis sp. PCC 6803]
Cloning: expression in Escherichia coli, plasmid pBAD24 [Nostoc punctiforme, Synechocystis sp. PCC 6803]; expression in Escherichia coli, plasmid pBAD24. Combined overexpression of [Synechocystis sp. PCC 6803]
Names used: CrtO beta-carotene ketolase [Synechocystis sp. PCC 6803]; CrtW ketolase [Nostoc punctiforme]

Steiger, S.; Sandmann, G. Cloning of two carotenoid ketolase genes from Nostoc punctiforme for the heterologous production of canthaxanthin and astaxanthin (2004), Biotechnol. Lett., 26, 813-817 .
Organisms: Nostoc punctiforme
Natural substrates and products: beta-carotene + 2 reduced acceptor + 2 O2 -> echinenone + 2 acceptor + 3 H2O; echinenone + 2 reduced acceptor + 2 O2 -> canthaxanthin + 2 acceptor + 3 H2O
Cloning: expression in Escherichia coli
Names used: CrtW148; CrtW38

Lotan, T.; Hirschberg, J. Cloning and expression in Escherichia coli of the gene encoding beta-C-4-oxygenase, that converts beta-carotene to the ketocarotenoid canthaxanthin in Haematococcus pluvialis (1995), FEBS Lett., 364, 125-128 .
Organisms: Haematococcus lacustris
Protein: Q39982
Natural substrates and products: beta-carotene + 2 reduced acceptor + 2 O2 -> echinenone + 2 acceptor + 3 H2O (the enzyme is involved in astaxanthin biosynthesis); echinenone + 2 reduced acceptor + 2 O2 -> canthaxanthin + 2 acceptor + 3 H2O (the enzyme is involved in astaxanthin biosynthesis)
Substrates and products: beta-carotene + 2 reduced acceptor + 2 O2 -> echinenone + 2 acceptor + 3 H2O; echinenone + 2 reduced acceptor + 2 O2 -> canthaxanthin + 2 acceptor + 3 H2O
Function: metabolism (the enzyme is involved in astaxanthin biosynthesis)
Cloning: expression in Escherichia coli
Names used: beta-C-4-oxygenase

Breitenbach, J.; Misawa, N.; Kajiwara, S.; Sandmann, G. Expression in Escherichia coli and properties of the carotene ketolase from Haematococcus pluvialis (1996), FEMS Microbiol. Lett., 140, 241-246 .
Organisms: Haematococcus lacustris
Protein: Q39982
Natural substrates and products: beta-carotene + 2 reduced acceptor + 2 O2 -> echinenone + 2 acceptor + 3 H2O; echinenone + 2 reduced acceptor + 2 O2 -> canthaxanthin + 2 acceptor + 3 H2O
Subunits: x * 32000, SDS-PAGE
Molecular weight: 32000 Da (SDS-PAGE)
Cloning: expression in Escherichia coli
Names used: bkt

Tao, L.; Rouviere, P.E.; Cheng, Q. A carotenoid synthesis gene cluster from a non-marine Brevundimonas that synthesizes hydroxylated astaxanthin (2006), Gene, 379, 101-108 .
Organisms: Brevundimonas vesicularis, Brevundimonas vesicularis DC2630
Protein: crtW (Q0H2C9) [Brevundimonas vesicularis, Brevundimonas vesicularis DC2630]
Cloning: expression of the crtW and crtZ from DC263 in a beta-carotene-accumulating Escherichia coli produces astaxanthin as the predominant carotenoid [Brevundimonas vesicularis]

Fernandez-Gonzalez, B.; Sandmann, G.; Vioque, A. A new type of asymmetrically acting beta-carotene ketolase is required for the synthesis of echinenone in the cyanobacterium Synechocystis sp. PCC 6803 (1997), J. Biol. Chem., 272, 9728-9733 .
Organisms: Synechocystis sp. PCC 6803
Protein: crtO (Q55808)
Substrates and products: the enzyme introduces an oxo group on only one of the two beta-ionone rings of beta-carotene to generate echinenone. No production of the the dioxo carotenoid canthaxanthin
Function: malfunction (the photosynthetic activity of the crtO-deficient strain is not affected); metabolism (the enzyme is required for echinenone biosynthesis in Synechocystis. The enzyme is not required for normal growth under standard or high light conditions)
Cloning: expression in an Escherichia coli strain able to accumulate beta-carotene
Names used: CrtO; slr0088

Zhong, Y.; Huang, J.; Liu, J.; Li, Y.; Jiang, Y.; Xu, Z.; Sandmann, G.; Chen, F. Functional characterization of various algal carotenoid ketolases reveals that ketolating zeaxanthin efficiently is essential for high production of astaxanthin in transgenic Arabidopsis (2011), J. Exp. Bot., 62, 3659-3669 .
Organisms: Haematococcus lacustris
Protein: bkt3 (E2DRF9)
Substrates and products: the enzyme shows low (about 1%) conversion rate from zeaxanthin to astaxanthin
Cloning: expression in Escherichia coli
Names used: beta-carotene ketolase; BKT3

Choi, S.; Nishida, Y.; Matsuda, S.; Adachi, K.; Kasai, H.; Peng, X.; Komemushi, S.; Miki, W.; Misawa, N. Characterization of beta-carotene ketolases, CrtW, from marine bacteria by complementation analysis in Escherichia coli (2005), Mar. Biotechnol., 7, 515-522 .
Organisms: Brevundimonas sp. NBRC 101024, Paracoccus sp. N81106, Paracoccus sp. PC1
Protein: Q4W8B8 [Brevundimonas sp. NBRC 101024]; crtW (P54972) [Paracoccus sp. N81106]; Q44261 [Paracoccus sp. PC1]
Natural substrates and products: adonixanthin + 2 reduced acceptor + 2 O2 -> astaxanthin + 2 acceptor + 3 H2O (the enzyme is involved in the astaxanthin biosynthetic pathway) [Brevundimonas sp. NBRC 101024, Paracoccus sp. N81106, Paracoccus sp. PC1]
Substrates and products: adonixanthin + 2 reduced acceptor + 2 O2 -> astaxanthin + 2 acceptor + 3 H2O [Paracoccus sp. N81106, Paracoccus sp. PC1]; adonixanthin + 2 reduced acceptor + 2 O2 -> astaxanthin + 2 acceptor + 3 H2O (efficient conversion by CrtW of Brevundimonas sp. SD212 from adonixanthin to astaxanthin) [Brevundimonas sp. NBRC 101024]
Function: metabolism (the enzyme is involved in the astaxanthin biosynthetic pathway) [Brevundimonas sp. NBRC 101024, Paracoccus sp. N81106, Paracoccus sp. PC1]
Cloning: expression in Escherichia coli synthesizing zeaxanthin due to the presence of plasmid pACCAR25DELTAcrtX [Brevundimonas sp. NBRC 101024, Paracoccus sp. N81106, Paracoccus sp. PC1]
Names used: CrtW [Brevundimonas sp. NBRC 101024, Paracoccus sp. N81106, Paracoccus sp. PC1]

Tao, L.; Wilczek, J.; Odom, J.M.; Cheng, Q. Engineering a beta-carotene ketolase for astaxanthin production (2006), Metab. Eng., 8, 523-531 .
Organisms: Sphingomonas sp. DC18
Protein: A3QQZ2
Natural substrates and products: beta-carotene + 2 reduced acceptor + 2 O2 -> echinenone + 2 acceptor + 3 H2O; echinenone + 2 reduced acceptor + 2 O2 -> canthaxanthin + 2 acceptor + 3 H2O
Variants: A205V (mutation improves astaxanthin production); A208V (mutation improves astaxanthin production); A215T (mutation improves astaxanthin production); F213L (mutant enzyme shows high improvement for astaxanthin production and decreased activity for canthaxanthin production); F213L (mutation improves astaxanthin production); H96L (mutation improves astaxanthin production); R203W (mutation improves astaxanthin production); R203W/F213L (mutant enzyme shows high improvement for astaxanthin production and decreased activity for canthaxanthin production); R203W/F213L (mutation improves astaxanthin production)
Cloning: expression in Escherichia coli
Names used: CrtW

Martin, J.F.; Gudina, E.; Barredo, J.L. Conversion of beta-carotene into astaxanthin Two separate enzymes or a bifunctional hydroxylase-ketolase protein? (2008), Microb. Cell Fact., 7, 3 .
Organisms: Phaffia rhodozyma, Phaffia rhodozyma ATCC 96815
Natural substrates and products: beta-carotene + 2 reduced acceptor + 2 O2 -> echinenone + 2 acceptor + 3 H2O (the enzyme is involved in the conversion of beta-carotene into astaxanthin. The enzyme from the yeast Xanthophyllomyces dendrorhous is bifunctional and also catalyses the activity of beta-carotene 3-hydroxylase) [Phaffia rhodozyma, Phaffia rhodozyma ATCC 96815]; echinenone + 2 reduced acceptor + 2 O2 -> canthaxanthin + 2 acceptor + 3 H2O (the enzyme is involved in the conversion of beta-carotene into astaxanthin The enzyme from the yeast Xanthophyllomyces dendrorhous is bifunctional and also catalyses the activity of beta-carotene 3-hydroxylase) [Phaffia rhodozyma, Phaffia rhodozyma ATCC 96815]
Substrates and products: beta-carotene + 2 reduced acceptor + 2 O2 -> echinenone + 2 acceptor + 3 H2O (the enzyme from the yeast Xanthophyllomyces dendrorhous is bifunctional and also catalyses the activity of beta-carotene 3-hydroxylase) [Phaffia rhodozyma, Phaffia rhodozyma ATCC 96815]; echinenone + 2 reduced acceptor + 2 O2 -> canthaxanthin + 2 acceptor + 3 H2O (the enzyme from the yeast Xanthophyllomyces dendrorhous is bifunctional and also catalyses the activity of beta-carotene 3-hydroxylase) [Phaffia rhodozyma, Phaffia rhodozyma ATCC 96815]
Cofactors: cytochrome P450 (the enzyme is a cytochrome P450 monooxygenase) [Phaffia rhodozyma]
Function: metabolism (the enzyme is involved in the conversion of beta-carotene into astaxanthin) [Phaffia rhodozyma]
Names used: crtS [Phaffia rhodozyma]